CellML model: A Model For Human Ventricular Tissue

Publication: PMID 14656705

This is the original unchecked version of the model imported from the previous CellML model repository, 24-Jan-2006.
Cardiac arrhythmias and sudden cardiac death are amongst the most common causes of premature death in the devloped world. However despite their prevalance, they remain relatively poorly understood. Mathematical models, which capture the function of the beating human heart, play an important role in cardiac research. In part this is because practical experiments on human hearts are limited, and animal hearts may differ significantly in their anatomy and physiology relative to the human heart. In addition, cardiac arrhythmias are three dimensional phenomena, while experimental observations are mainly limited to surface recordings.
Existing mathematical models of human ventricular cells include:
Priebe and Beuckelmann, Electrophysiological Model of the Human Ventricular Myocyte, 1998; and
Bernus et al. A Computationally Efficient Electrophysiological Model of Human Ventricular Cells, 2002.
However, these models have their limitations, such as the fact that several of the equations are based on animal data. The aim of the 2004 study by ten Tusscher et al., is to develop a new model for human ventricular cells that is based on recent experimetnal data and that is computationally efficient for large-scale spatial simulations. A schematic diagrma of the modl can be seen in below.
The model has been described here in CellML (the raw CellML description of the ten Tusscher et al. 2004 model can be downloaded in various formats as described in ).
The complete original paper reference is cited below:
A model for human ventricular tissue, K.H.W.J. ten Tusscher, D. Noble, P.J. Noble, and A.V. Panfilov, 2004, American Journal of Physiology , 286, H1573-H1589. (Full text (HTML) and PDF versions of the article are available to subscribers on the American Journal of Physiology website.) PubMed ID: 14656705

Component membrane
  values: Cm = 2 microF per cm2
  d(V)/dtime = -(i_Na + i_K1 + i_to + i_Kr + i_Ks + i_CaL + i_NaCa + i_NaK + i_bNa + i_bCa + i_pCa + i_pK + i_stim) / Cm
Component reversal_potentials
  values: pKNa = 0.03
  E_Na = R * T / F * log10(Nao / Nai)
  E_Ca = R * T / (2 * F) * log10(Cao / Cai)
  E_K = R * T / F * log10(Ko / Ki)
  E_Ks = R * T / F * log10((Ko + pKNa * Nao) / (Ki + pKNa * Nai))
Component fast_sodium_current
  values: g_Na = 14.838 nanoS per picoF
  i_Na = g_Na * m^3 * h * j * (V - E_Na)
Component fast_sodium_current_m_gate
  m_infinity = 1 / (1 + exp((-56.86 - V) / 9.03))^2
  alpha_m = 1 / (1 + exp((-60 - V) / 5))
  beta_m = 0.1 / (1 + exp((35 + V) / 5)) + 0.1 / (1 + exp((V - 50) / 200))
  tau_m = alpha_m * beta_m
  d(m)/dtime = alpha_m * (1 - m) - beta_m * m
Component fast_sodium_current_h_gate
  h_infinity = 1 / (1 + exp((71.55 + V) / 7.43))^2
  alpha_h = {0.057 * exp((-(80 + V)) / 6.8) if V < -40; otherwise 0}
  beta_h = {2.7 * exp(0.079 * V) + 310000 * exp(0.3485 * V) if V < -40; otherwise 0.77 / (0.13 * (1 + exp((-(V + 10.66)) / 11.1)))}
  tau_h = 1 / (alpha_h + beta_h)
  d(h)/dtime = alpha_h * (1 - h) - beta_h * h
Component fast_sodium_current_j_gate
  j_infinity = 1 / (1 + exp((71.55 + V) / 7.43))^2
  alpha_j = {((-25428) * exp(0.2444 * V) - 6.948e-06 * exp((-0.04391) * V)) * (V + 37.78) / (1 + exp(0.311 * (V + 79.23))) if V < -40; otherwise 0}
  beta_j = {0.02424 * exp((-0.01052) * V) / (1 + exp((-0.1378) * (V + 40.14))) if V < -40; otherwise 0.6 * exp(0.057 * V) / (1 + exp((-0.1) * (V + 32)))}
  tau_j = 1 / (alpha_j + beta_j)
  d(j)/dtime = alpha_j * (1 - j) - beta_j * j
Component L_type_calcium_current
  values: g_CaL = 0.000175 cm3 per microF second
  i_CaL = g_CaL * d * f * fCa * 4 * V * F^2 / (R * T) * (Cai * exp(2 * V * F / (R * T)) - 0.341 * Cao) / (exp(2 * V * F / (R * T)) - 1)
Component L_type_calcium_current_d_gate
  d_infinity = 1 / (1 + exp((-5 - V) / 7.5))
  alpha_d = 1.4 / (1 + exp((-35 - V) / 7.5)) + 0.25
  beta_d = 1.4 / (1 + exp((5 + V) / 5))
  gamma_d = 1.4 / (1 + exp((50 - V) / 20))
  tau_d = alpha_d * beta_d + gamma_d
  d(d)/dtime = alpha_d * (1 - d) - beta_d * d
Component L_type_calcium_current_f_gate
  f_infinity = 1 / (1 + exp((20 + V) / 7))
  tau_f = 1125 * exp((-(V + 27)^2) / 240) + 165 / (1 + exp((25 - V) / 10)) + 80
  d(f)/dtime = (f_infinity - f) / tau_f
Component L_type_calcium_current_fCa_gate
  values: tau_fCa = 2 millisecond
  fCa_infinity = (alpha_fCa + beta_fCa + gamma_fCa + 0.23) / 1.46
  alpha_fCa = 1 / (1 + exp((Cai / 0.000325)^8))
  beta_fCa = 0.1 / (1 + exp((Cai - 0.005) / 0.0001))
  gamma_fCa = 0.2 / (1 + exp((Cai - 0.00075) / 0.0008))
  d(fCa)/dtime = k * (fCa_infinity - fCa) / tau_fCa
  k = {0 if fCa_infinity > fCa and V > -60; otherwise 1}
Component transient_outward_current
  values: g_to = 0.294 nanoS per picoF
  i_to = g_to * r * s * (V - E_K)
Component transient_outward_current_r_gate
  d(r)/dtime = (r_infinity - r) / tau_r
  r_infinity = 1 / (1 + exp((20 - V) / 6))
  tau_r = 9.5 * exp((-(V + 40)^2) / 1800) + 0.8
Component transient_outward_current_s_gate
  d(s)/dtime = (s_infinity - s) / tau_s
  s_infinity = 1 / (1 + exp((20 + V) / 5))
  tau_s = 85 * exp((-(V + 45)^2) / 320) + 5 / (1 + exp((V - 20) / 5)) + 3
Component slow_delayed_rectifier_current
  values: g_Ks = 0.245 nanoS per picoF
  i_Ks = g_Ks * Xs^2 * (V - E_Ks)
Component slow_delayed_rectifier_current_Xs_gate
  d(Xs)/dtime = alpha_Xs * (1 - Xs) - beta_Xs * Xs
  Xs_infinity = 1 / (1 + exp((-5 - V) / 14))
  alpha_Xs = 1100 / sqrt(1 + exp((-10 - V) / 6))
  beta_Xs = 1 / (1 + exp((V - 60) / 20))
  tau_Xs = alpha_Xs * beta_Xs
Component rapid_delayed_rectifier_current
  values: g_Kr = 0.096 nanoS per picoF
  i_Kr = g_Kr * sqrt(Ko / 5.4) * Xr1 * Xr2 * (V - E_K)
Component rapid_delayed_rectifier_current_Xr1_gate
  d(Xr1)/dtime = alpha_Xr1 * (1 - Xr1) - beta_Xr1 * Xr1
  Xr1_infinity = 1 / (1 + exp((-26 - V) / 7))
  alpha_Xr1 = 450 / (1 + exp((-45 - V) / 10))
  beta_Xr1 = 6 / (1 + exp((V + 30) / 11.5))
  tau_Xr1 = alpha_Xr1 * beta_Xr1
Component rapid_delayed_rectifier_current_Xr2_gate
  d(Xr2)/dtime = alpha_Xr2 * (1 - Xr2) - beta_Xr2 * Xr2
  Xr2_infinity = 1 / (1 + exp((88 + V) / 24))
  alpha_Xr2 = 3 / (1 + exp((-60 - V) / 20))
  beta_Xr2 = 1.12 / (1 + exp((V - 60) / 20))
  tau_Xr2 = alpha_Xr2 * beta_Xr2
Component inward_rectifier_potassium_current
  values: g_K1 = 5.405 nanoS per picoF
  i_K1 = g_K1 * sqrt(Ko / 5.4) * K1_infinity * (V - E_K)
Component inward_rectifier_potassium_current_K1_gate
  K1_infinity = alpha_K1 / (alpha_K1 + beta_K1)
  alpha_K1 = 0.1 / (1 + exp(0.06 * (V - (E_K + 200))))
  beta_K1 = (3 * exp(0.0002 * (V - E_K + 100)) + exp(0.1 * (V - (E_K + 10)))) / (1 + exp((-0.5) * (V - E_K)))
Component Na_Ca_exchanger_current
  values: K_NaCa = 1000 picoA per picoF, K_mNai = 87.5 millimolar, K_mCa = 1.38 millimolar, K_sat = 0.1, gamma = 0.35, alpha = 2.5
  i_NaCa = K_NaCa * (exp(gamma * V * F / (R * T)) * Nai^3 * Cao - exp((gamma - 1) * V * F / (R * T)) * Nao^3 * Cai * alpha) / ((K_mNai^3 + Nao^3) * (K_mCa + Cao) * (1 + K_sat * exp((gamma - 1) * V * F / (R * T))))
Component sodium_potassium_pump_current
  values: P_NaK = 1.362 picoA per picoF, K_mNa = 40 millimolar, K_mK = 1 millimolar
  i_NaK = P_NaK * Ko * Nai / ((Ko + K_mK) * (Nai + K_mNa) * (1 + 0.1245 * exp((-0.1) * V * F / (R * T))) * 0.0365 * exp((-V) * F / (R * T)))
Component calcium_pump_current
  values: g_pCa = 0.025 nanoS per picoF, K_pCa = 0.0005 millimolar
  i_pCa = g_pCa * Cai / (K_pCa + Cai)
Component potassium_pump_current
  values: g_pK = 0.0146 nanoS per picoF
  i_pK = g_pK * (V - E_K) / (1 + exp((25 - V) / 5.98))
Component sodium_background_current
  values: g_bNa = 0.00029 nanoS per picoF
  i_bNa = g_bNa * (V - E_Na)
Component calcium_background_current
  values: g_bCa = 0.000592 nanoS per picoF
  i_bCa = g_bCa * (V - E_Ca)
Component calcium_dynamics
  values: tau_g = 2 millisecond, a_rel = 16.464 millimolar per millisecond, b_rel = 0.25 millimolar, c_rel = 8.232 millimolar per millisecond, K_up = 0.00025 millimolar, V_leak = 8e-05 per millisecond, Vmax_up = 0.000425 millimolar per millisecond, Bufc = 0.15 millimolar, Kbufc = 0.001 millimolar, Kbufsr = 0.3 millimolar, Vsr = 1094 micrometre3
  i_rel = (a_rel * CaSR^2 / (b_rel^2 + CaSR^2) + c_rel) * d * g
  i_up = Vmax_up / (1 + K_up^2 / Cai^2)
  i_leak = V_leak * (CaSR - Cai)
  g_infinity = {1 / (1 + Cai^6 / 0.00035^6) if Cai <= 0.00035; otherwise 1 / (1 + Cai^16 / 0.00035^16)}
  d(g)/dtime = k * (g_infinity - g) / tau_g
  k = {0 if g_infinity > g and V > -60; otherwise 1}
  Cai_bufc = Cai * Bufc / (Cai + Kbufc)
  Casr_bufsr = CaSR * Bufsr / (CaSR + Kbufsr)
  d(Cai)/dtime = i_leak + i_rel - ((i_CaL + i_bCa + i_pCa - 2 * i_NaCa) / (2 * Vc * F) + i_up)
  d(CaSR)/dtime = Vc / Vsr * (i_up - (i_rel + i_leak))
Component sodium_dynamics
  d(Nai)/dtime = -(i_Na + i_bNa + 3 * i_NaK + 3 * i_NaCa) / (Vc * F)
Component potassium_dynamics
  d(Ki)/dtime = -(i_K1 + i_to + i_Kr + i_Ks + i_pK + i_stim + i_pK - (2 * i_NaK + i_ax)) / (Vc * F)
Component model_parameters
  values: Vc = 16404 micrometre3, Ko = 5.4 millimolar, Nao = 140 millimolar, Cao = 2 millimolar, R = 8.3143 joule per kelvin mole, T = 310 kelvin, F = 96.4867 coulomb per millimole